An enzyme

## Reaction
* 1-phosphatidyl-1D-myo-inositol 3,5-bisphosphate + H2O = 1-phosphatidyl-1D-myo-inositol 5-phosphate + phosphate

## Reactions in KEGG
* 1-Phosphatidyl-1D-myo-inositol 3,5-bisphosphate + H2O <=> 1-Phosphatidyl-1D-myo-inositol 5-phosphate + Orthophosphate (R10928)

## Substrates
* 1-phosphatidyl-1D-myo-inositol 3,5-bisphosphate; H2O

## Products
* 1-phosphatidyl-1D-myo-inositol 5-phosphate; phosphate

## Pathways
* Inositol phosphate metabolism (map00562)
* Metabolic pathways (map01100)

This enzyme is phosphatidylinositol-3,5-bisphosphate 3-phosphatase.
EC 3.1.3.95
Class: Hydrolases > Acting on ester bonds > Phosphoric-monoester hydrolases
Systematic name: 1-phosphatidyl-1D-myo-inositol-3,5-bisphosphate 3-phosphohydrolase
Also called: MTMR; PtdIns-3,5-P2 3-Ptase

## Comment
* The enzyme is found in both plants and animals. It also has the activity of EC 3.1.3.64 (phosphatidylinositol-3-phosphatase).

## Orthologs
* myotubularin-related protein 14 (MTMR14, K18086): human MTMR14
* myotubularin (MTM1, K01108): human MTM1
* myotubularin-related protein 3/4 (MTMR3_4, ZFYVE10_11, K18082): human MTMR3, MTMR4
* myotubularin-related protein 1/2 (MTMR1_2, K18081): human MTMR1, MTMR2; Arabidopsis MTM1, MTM2
* myotubularin-related protein 6/7/8 (MTMR6_7_8, K18083): human MTMR8, MTMR6, MTMR7; budding yeast YMR1

## History
* EC 3.1.3.95 created 2014

## References
* Walker DM et al. Characterization of MTMR3. an inositol lipid 3-phosphatase with novel substrate specificity. Curr Biol 11:1600-5 (2001) PMID:11676921
* Berger P et al. Loss of phosphatase activity in myotubularin-related protein 2 is associated with Charcot-Marie-Tooth disease type 4B1. Hum Mol Genet 11:1569-79 (2002) PMID:12045210
* Ding Y et al. The Arabidopsis chromatin modifier ATX1, the myotubularin-like AtMTM and the response to drought. Plant Signal Behav 4:1049-58 (2009) PMID:19901554
